# Infantile Globoid Cell Leukodystrophy
Organism: Homo sapiens
Source: DisGeNet, disease

Members (2):
GALC, PSAP